Nox1: innate immunity interactions
Curated in InnateDB. Organism: Mus musculus.

- CYBA interacts with Nox1 (physical association). fluorescent resonance energy transfer, epithelial cell, embryonic kidney cell line, PMID 15322091; coimmunoprecipitation, epithelial cell, embryonic kidney cell line, PMID 15322091